MNXR110553: UDP-alpha-D-galactose:kaempferol 3-O-beta-D-galactosyltransferase

Reaction: UDP (MNXM1102128) + H(+) (MNXM1) + kaempferol 3-O-beta-D-galactoside (MNXM738437) = UDP-alpha-D-galactose (MNXM1104754) + kaempferol (MNXM1672)
Mass and charge balanced.
EC numbers: 2.4.1.234 (kaempferol 3-O-galactosyltransferase)

The same reaction in each source database:
- KEGG R06808 (UDP-alpha-D-galactose:kaempferol 3-O-beta-D-galactosyltransferase): Kaempferol + UDP-alpha-D-galactose <=> Kaempferol-3-O-galactoside + UDP
- MetaCyc 2.4.1.234-RXN: UDP-alpha-D-galactose + kaempferol <=> H+ + UDP + kaempferol 3-O-beta-D-galactoside
- Rhea 15709: kaempferol + UDP-alpha-D-galactose = kaempferol 3-O-beta-D-galactoside + UDP + H(+)
- SABIO-RK 8912: UDP-D-galactose + Kaempferol = UDP + Kaempferol 3-O-beta-D-galactoside
- ModelSEED rxn39775 (UDP-alpha-D-galactose:kaempferol 3-O-beta-D-galactosyltransferase): UDP-galactose + Kaempferol = UDP + Trifolin
- ModelSEED rxn45314: Kaempferol + UDP-D-galactopyranose = UDP + Trifolin
